iECIAI1_1343: ROS Detoxification
Organism: Escherichia coli IAI1
2 reactions and 4 genes.
The model file names no subsystems; reactions are grouped by the subsystem or pathway that their identifiers have in BiGG, VMH, KEGG or MetaCyc, so a group may be only a fragment of its pathway.

- 2 Hydrogen peroxide => 2 H2O + O2 in the cytosol. Catalase (EC 1.11.1.21, 1.11.1.6), encoded by katE [ECIAI1_1792] or katG [ECIAI1_4151]. Closed in the default model.
- 2 H+ + 2 Superoxide anion => Hydrogen peroxide + O2 in the cytosol. Superoxide dismutase (EC 1.15.1.1), encoded by sodA [ECIAI1_4114] or sodB [ECIAI1_1708]. Closed in the default model.